# Thiostrepton (USP)
KEGG drug D06111

Properties:
* Formula: C72H85N19O18S5
* Exact mass: 1663.4924
* Mol weight: 1664.8868

Efficacy:
* Antibacterial (veterinary)

Targets:
* 50S ribosomal subunit

Pathways of the targets:
* Ribosome (ko03010)

Comment:
* Component of Panolog cream (TN)
* Cyclic oligopeptide antibacterial
* Same as: C12054

Cross-references:
* CAS: 1393-48-2
* PubChem: 47207769
* ChEBI: 29693
* LigandBox: D06111
* NIKKAJI: J152.107A
